Level of organisation: Cellular
Cell type: eukaryotic cell
Component: process gene expression (GO:0010467), object bile acid receptor (PR:000011396), action increased
Upstream events: Bile accumulation, Pathological condition
Downstream events: Cholestasis, Pathology

Name: Activation of specific nuclear receptors, Transcriptional change
Key event 288, AOP-Wiki

Part of:
- Cholestatic Liver Injury induced by Inhibition of the Bile Salt Export Pump (ABCB11) (AOP 27, as key event)